S-sulphocysteine
Mus musculus, Comparative Toxicogenomics Database, MeSH C011119

Effects on cell and tissue processes:
- [Diquat affects amino acid metabolic process] which results in decreased abundance of S-sulphocysteine, in Kidney (PMID 36851058)
